Ortholog: GTP 3',8-cyclase
KEGG ortholog K03639
Symbol: moaA, CNX2
EC: 4.1.99.22

Reactions catalysed:
  GTP + S-Adenosyl-L-methionine + Reduced acceptor <=> (8S)-3',8-Cyclo-7,8-dihydroguanosine 5'-triphosphate + 5'-Deoxyadenosine + L-Methionine + Acceptor (R09394)

Pathways:
  Folate biosynthesis (map00790)
  Metabolic pathways (map01100)
  Biosynthesis of cofactors (map01240)
  Sulfur relay system (map04122)

Modules:
  Molybdenum cofactor biosynthesis, GTP => molybdenum cofactor (M00880)

Functional classification:
  Enzymes > 4. Lyases > 4.1  Carbon-carbon lyases > 4.1.99  Other carbon-carbon lyases > 4.1.99.22  GTP 3',8-cyclase

Genes in model organisms:
  Homo sapiens (human): MOCS1
  Arabidopsis thaliana (thale cress): CNX2
  Escherichia coli K-12 MG1655: moaA
  Bacillus subtilis subsp. subtilis 168: moaA
  Oryza sativa japonica (Japanese rice): 4328930, 4352298
  Mycobacterium tuberculosis H37Rv: moaA2, moaA1
  Pseudomonas aeruginosa PAO1: moaA2, moaA1
  Synechocystis sp. PCC 6803: moaA

Cross-references:
  COG: COG2896
  GO: 0061798

References:
  Hanzelmann P et al. Functionality of alternative splice forms of the first enzymes involved in human molybdenum cofactor biosynthesis. J Biol Chem 277:18303-12 (2002) doi:10.1074/jbc.M200947200
  Hanzelmann P and Schindelin H. Binding of 5'-GTP to the C-terminal FeS cluster of the radical S-adenosylmethionine enzyme MoaA provides insights into its mechanism. Proc Natl Acad Sci U S A 103:6829-34 (2006) doi:10.1073/pnas.0510711103
  Schwarz G et al. Molybdenum cofactors, enzymes and pathways. Nature 460:839-47 (2009) doi:10.1038/nature08302
